Reaction: (12S)-hydroxy-(5Z,8Z,10E,14Z)-eicosatetraenoate (MNXM1368131) [side 1] = (12S)-hydroxy-(5Z,8Z,10E,14Z)-eicosatetraenoate (MNXM1368131) [side 2]
Mass and charge balanced. Transport between compartments.
Compounds:
- (12S)-hydroxy-(5Z,8Z,10E,14Z)-eicosatetraenoate (MNXM1368131; chebi:90680), C20H31O3, charge -1, SMILES CCCCC/C=C\C[C@H](O)/C=C/C=C\C/C=C\CCCC(=O)[O-]

The same reaction in each source database:
- BiGG: 12 hydroxy arachidonic acid [model boundary] = 12 hydroxy arachidonic acid [extracellular]
- BiGG: 12 hydroxy arachidonic acid [model boundary] = 12 hydroxy arachidonic acid [cytosol]

Names: Exchange of 12 Hydroxy Arachidonic Acid; Sink 12harachd

Source identifiers: BiGG EX_12harachd_e, BiGG SK_12harachd_c
MetaNetX MNXR143358
